Organism: Homo sapiens
Source: HGNC, functional category of intercellular communication
Parent category: cell adhesion

Members (8):
1. CADM1, CADM2, CADM3, CADM4, NECTIN2, NECTIN3, NECTIN4, PVR

Category: nectin